Organism: Bacillus anthracis (strain A0248)

Regulator: Arginine repressor, gene argR (BAA_4416), UniProt C3P7V4
  Location: Cytoplasm
  Function: Regulates arginine biosynthesis genes.

Sub-pathway: N(2)-acetyl-L-ornithine from L-glutamate
Step 2 of 4: Acetylglutamate kinase, gene argB (BAA_4374), UniProt C3P7R6, EC 2.7.2.8
  N-acetyl-L-glutamate + ATP = N-acetyl-L-glutamyl 5-phosphate + ADP [RHEA:14629]
  Location: Cytoplasm
  Evidence for the pathway: by sequence model
Step 3 of 4: N-acetyl-gamma-glutamyl-phosphate reductase, gene argC (BAA_4376), UniProt C3P7R8, EC 1.2.1.38
  N-acetyl-L-glutamate 5-semialdehyde + phosphate + NADP(+) = N-acetyl-L-glutamyl 5-phosphate + NADPH + H(+) [RHEA:21588]
  Location: Cytoplasm
  Evidence for the pathway: by sequence model

Sub-pathway: carbamoyl phosphate from bicarbonate
Step 1 of 1: Carbamoyl phosphate synthase large chain, gene carB (BAA_4048), UniProt C3P656, EC 6.3.4.16, 6.3.5.5
  hydrogencarbonate + L-glutamine + 2 ATP + H2O = carbamoyl phosphate + L-glutamate + 2 ADP + phosphate + 2 H(+) [RHEA:18633]
  hydrogencarbonate + NH4(+) + 2 ATP = carbamoyl phosphate + 2 ADP + phosphate + 2 H(+) [RHEA:18029]
  Cofactors: Mg(2+), Mn(2+)
  Function: Large subunit of the glutamine-dependent carbamoyl phosphate synthetase (CPSase). CPSase catalyzes the formation of carbamoyl phosphate from the ammonia moiety of glutamine, carbonate, and phosphate donated by ATP, constituting the first step of 2 biosynthetic pathways, one leading to arginine and/or urea and the other to pyrimidine nucleotides. The large subunit (synthetase) binds the substrates ammonia (free or transferred from glutamine from the small subunit), hydrogencarbonate and ATP and carries out an ATP-coupled ligase reaction, activating hydrogencarbonate by forming carboxy phosphate which reacts with ammonia to form carbamoyl phosphate.
  Evidence for the pathway: by sequence model

Sub-pathway: L-arginine from L-ornithine and carbamoyl phosphate
Step 2 of 3: Argininosuccinate synthase, gene argG (BAA_4891), UniProt C3PB97, EC 6.3.4.5
  L-citrulline + L-aspartate + ATP = 2-(N(omega)-L-arginino)succinate + AMP + diphosphate + H(+) [RHEA:10932]
  Location: Cytoplasm
  Evidence for the pathway: by sequence model
Step 3 of 3: Argininosuccinate lyase, gene argH (BAA_4890), UniProt C3PB96, EC 4.3.2.1
  2-(N(omega)-L-arginino)succinate = fumarate + L-arginine [RHEA:24020]
  Location: Cytoplasm
  Evidence for the pathway: by sequence model

Pathway: L-arginine biosynthesis (amino-acid biosynthesis) in Bacillus anthracis (strain A0248).
